Target: BRSK2
Organism: Homo sapiens
Identifier: Q8IWQ3
Protein name: Serine/threonine-protein kinase BRSK2

Regulation collected from pathway and interaction resources:
1. STK11 (Serine/threonine-protein kinase STK11) activates BRSK2 [BEL-Large-Corpus, PhosphoSite, RLIMS-P, SIGNOR, Sparser, Wang, dbPTM, iPTMnet, phosphoELM; PMID 14976552, 23629625, 16870137, 18339622]
2. PRKACA (cAMP-dependent protein kinase catalytic subunit alpha) acts on BRSK2 [PhosphoSite, iPTMnet; PMID 16870137]
3. WEE1 (Wee1-like protein kinase) activates BRSK2 [HPRD, Wang; PMID 15150265]
4. Signalling regulators without a cited paper, each acts on BRSK2: BRSK2 [iPTMnet]
5. EPAS1 (Endothelial PAS domain-containing protein 1) regulates transcription of BRSK2 [PAZAR; PMID 20061373]
6. Phosphorylation at Thr174 by STK11 [BEL-Large-Corpus, KEA, PhosphoSite, RLIMS-P, SIGNOR, Sparser, dbPTM, phosphoELM; PMID 14976552, 16870137, 18339622]
7. Phosphorylation at Thr220 by STK11 [PhosphoSite, phosphoELM]
8. Phosphorylation at Thr260 by PRKACA [PhosphoSite]
9. Phosphorylation at Thr306 by PRKACA [PhosphoSite]

Intercellular roles and location: intracellular, receptor, transmembrane, transmembrane predicted